A drug

## Properties
Formula: C9H18N6
Exact mass: 210.1593
Mol weight: 210.28

## Efficacy
Antineoplastic, Alkylating agent

## Diseases
Ovarian cancer

This drug is Altretamine (USP/INN).
KEGG drug D02841
Also called: Hexalen (TN)

## Classification
Anatomical Therapeutic Chemical (ATC) classification > L ANTINEOPLASTIC AND IMMUNOMODULATING AGENTS > L01 ANTINEOPLASTIC AGENTS > L01X OTHER ANTINEOPLASTIC AGENTS > L01XX Other antineoplastic agents > L01XX03 Altretamine

## Comment
ATC code: L01XX03

## Cross-references
CAS: 645-05-6
PubChem: 17396998
LigandBox: D02841
NIKKAJI: J7.067J
